Curated chemical-gene interactions, Comparative Toxicogenomics Database
Organism: organism not stated

Interactions in context:
- [the compound co-treated with IFNG protein] affects the localization of PRAME protein (PMID 23460923)
- [the compound co-treated with IFNG protein] results in increased expression of PRAME mRNA (PMID 23460923)

Compound: Peptidoglycan (MeSH D010457)
